Bromoxynil (cpd02568) in ModelSEED biochemistry

formula C7H2Br2NO, charge -1, mass 276.0; SMILES N#Cc1cc(Br)c([O-])c(Br)c1; InChIKey UPMXNNIRAGDFEH-UHFFFAOYSA-M

Synonyms: 2,6-dibromo-4-cyanobenzen-1-olate; 2,6-dibromo-4-cyanophenolate; 2,6-dibromo-4-cyanophenolate anion; 3,5-Dibromo-4-hydroxybenzonitrile; 3,5-dibromo-4-hydroxybenzonitrile; 3,5-dibromo-4-oxidobenzonitrile; 3,5-dibromo-4-oxidobenzonitrile anion

KEGG C04178; MetaCyc 35-DIBROMO-4-HYDROXYBENZONITRILE; ChEBI 58046

Formed in:
- NH3 + 3,5-Dibromo-4-hydroxybenzoate => 2 H2O + H+ + Bromoxynil (rxn03021, EC 3.5.5.6)
Consumed in:
- 2 NADPH + O2 + 3 H+ + Bromoxynil => H2O + 2 NADP + HCN + 2,6-Dibromohydroquinone (rxn07593, EC 1.14.13.50, 2.7.1.59)
- H2O + Bromoxynil <=> 3,5-Dibromo-4-hydroxybenzamide (rxn07594, EC 4.2.1.84)
- NADPH + O2 + 4 H+ + Bromoxynil => H2O + NADP + HCN + 2,6-Dibromohydroquinone (rxn31530)